Compound: Valclavam
KEGG compound C06668

[Properties]
Formula: C14H23N3O6
Exact mass: 329.1587
Mol weight: 329.3489

[Cross-references]
CAS: 98359-78-5
PubChem: 8893
ChEBI: 182965 9920
